glucose-1-phosphate guanylyltransferase
Rhea reaction RHEA:10708

Enzyme classification: EC 2.7.7.34, glucose-1-phosphate guanylyltransferase
Equation: alpha-D-glucose 1-phosphate + GTP + H(+) = GDP-D-glucose + diphosphate
Left side:
- alpha-D-glucose 1-phosphate [α-D-glucose 1-phosphate(2−)]: CHEBI:58601; formula C6H11O9P, charge -2; SMILES O=P([O-])([O-])O[C@H]1O[C@H](CO)[C@@H](O)[C@H](O)[C@H]1O
- GTP [GTP(4−)]: CHEBI:37565; formula C10H12N5O14P3, charge -4; SMILES Nc1nc2c(ncn2[C@@H]2O[C@H](COP(=O)([O-])OP(=O)([O-])OP(=O)([O-])[O-])[C@@H](O)[C@H]2O)c(=O)[nH]1
- H(+) [hydron]: CHEBI:15378; formula H, charge 1; SMILES [H+]
Right side:
- GDP-D-glucose [GDP-D-glucose(2−)]: CHEBI:58127; formula C16H23N5O16P2, charge -2; SMILES Nc1nc2c(ncn2[C@@H]2O[C@H](COP(=O)([O-])OP(=O)([O-])OC3O[C@H](CO)[C@@H](O)[C@H](O)[C@H]3O)[C@@H](O)[C@H]2O)c(=O)[nH]1
- diphosphate [diphosphate(3−)]: CHEBI:33019; formula HO7P2, charge -3; SMILES O=P([O-])([O-])OP(=O)([O-])O
Reaction SMILES (left to right): O=P([O-])([O-])O[C@H]1O[C@H](CO)[C@@H](O)[C@H](O)[C@H]1O.NC1=NC2=C(N=CN2[C@@H]2O[C@H](COP(=O)([O-])OP(=O)([O-])OP(=O)([O-])[O-])[C@@H](O)[C@H]2O)C(=O)N1.[H+]>>NC1=NC2=C(/N=C\N2[C@@H]2O[C@H](COP(=O)([O-])OP(=O)([O-])OC3O[C@H](CO)[C@@H](O)[C@H](O)[C@H]3O)[C@@H](O)[C@H]2O)C(=O)N1.O=P([O-])([O-])OP(=O)([O-])O
Status: approved, chemically balanced.
Gene Ontology function: GO:0047344 glucose-1-phosphate guanylyltransferase activity
Cross-references: MetaCyc 2.7.7.34-RXN; KEGG R00954

Literature: PMID:6034677
